Reaction pattern (SMIRKS) and its reactant and product patterns
Gütlein, E Schmid, D Latino, S Kramer, K Fenner. Nucleic Acids Research, gkv1229
After you register, you have more permissions on
this site, e.g., can create your own
packages, submit data for review, and set access
permissions to your data.
The password must contain 8 to 30 characters
The following characters are allowed:
- Upper and lower case characters
- Digits
- Special characters _, -, +

Rule 4-substituted Phenol → Hydroquinone + primary AlcoholComments:The phenol is substituted only in the 4 position. The only substituent allowed is -C(R)(CH3)(R,Ar).: enviPath–The environmental contaminant biotransformation pathway resource. J Wicker, T Lorsbach, M